One lipid class (a kind of Isogloboside Gal-iGb4Cer), from SwissLipids.
SMILES: O([C@@H]1[C@H](O[C@@H](OC[C@@H]([C@@H]([C@@H](CCCCCCCCCCCCCC)O)O)NC(=O)*)[C@@H]([C@H]1O)O)CO)[C@@H]2O[C@@H]([C@@H]([C@@H]([C@H]2O)O[C@H]3O[C@@H]([C@@H]([C@@H]([C@H]3O)O[C@H]4[C@@H]([C@H]([C@H]([C@@H](CO)O4)O)O[C@@H]5O[C@@H]([C@@H]([C@@H]([C@H]5O)O)O)CO)NC(C)=O)O)CO)O)CO

The entry described above is Isogloboside Gal-iGb4Cer (t18:0).